Acetylsulfamethoxazole
KEGG compound C13061

Properties:
Formula: C12H13N3O4S
Exact mass: 295.0627
Mol weight: 295.32

Comment:
Same as: D01601

Cross-references:
CAS: 21312-10-7
PubChem: 585125
ChEBI: 31169
NIKKAJI: J226.185E
